Candidate Homo sapiens genes, from OCR of the figure and alias matching: MAPK9, MAPT, TP73, TP53, APAF1, MAPK8, MAPK10

Caption: Possible pathways by which ΔNp73 modifies brain aging and the pathogenesis of Alzheimer's disease. By acting as a negative regulator of p53 and by directly inhibiting JNK ΔNp73 protects neurons against degeneration. A. Overexpression of p53 as well as deletion of one allele of Tp63 or one allele of ΔNp73 causes accelerated aging and neurodegeneration. B. Downstream targets of ΔNp73. ΔNp73 inhibits p53 activity and this reduces the levels of Bax, p21 and Apaf-1. ΔNp73 interacts with JNK and inhibits its activity resulting in reduced tau phosphorylation, decreased neuronal vulnerability and preserved synaptic plasticity. As p53 levels are not changed in Tp73+/− mice, the major pathway is probably via JNK. Reduced levels of ΔNp73 in the Tp73+/− mice or in AD removes the inhibition of ΔNp73 on JNK and p53 activities thereby triggering neuronal death. These pathways can partially explain how ΔNp73 might preserve cognitive ability during aging and in AD.
Paper: No More Brain Tangles with ΔNp73. Mark P. Mattson, et al. Trends Biochem Sci. ;34(1):6-8. PMC2626131, F1
Pathway figure: Possible pathways by which ΔNp73 modifies brain aging and the pathogenesis of Alzheimer's disease
